# Sema3E-PlexinD1 complex

Organism: Mus musculus
Source: CORUM
Cell line: COS-1 cells
Purification: anti tag coimmunoprecipitation
Reference: PMID 15550623

Sema3E-PlexinD1 signaling does not require neuropilins, which were previously presumed to be obligate Sema3 coreceptors. Mouse is used as reference organism.

Subunits (2):
- Sema3e (sema domain, immunoglobulin domain (Ig), short basic domain, secreted, (semaphorin) 3E): Semaphorin-3E
- Plxnd1 (plexin D1): Plexin-D1

Functions: neuron differentiation; brain development; blood vessel development; vasculature development; plasma membrane
